Pathway figure: Naringenin: A Promising Therapeutic Agent against Organ Fibrosis
Paper: Naringenin: A Promising Therapeutic Agent against Organ Fibrosis. Yanfei Du, et al. Oxid Med Cell Longev. 2021;2021:1210675. PMC8601819, F3
Possible Homo sapiens genes, matched automatically to the figure's text: TNF, IL18, CTNNB1, SMAD2, SMAD3, SMAD4, RHO
Possible Mus musculus genes, matched automatically to the figure's text: Tnf, Il18, Ctnnb1, ras, Smad2, Smad3, Smad4, Rho

Caption: Molecular mechanisms in tissue fibrosis. The diagram shows the TGF-β1, AngII, ET-1, growth factors (PDGF, CTGF, etc.), inflammatory factors (TNF-α, IL-1β, etc.), Wnt, ROS, and hypoxia-inducible factor-1α (HIF-1α) pathways that may mediate tissue fibrotic responses. The central pathways for tissue fibrosis are TGF-β1 canonical (Smad-dependent) and noncanonical (Smad-independent) signaling pathways, among which the canonical TGF-β1/Smad pathway plays a major role in the development of fibrosis. Following TGF-β1 binding, type II TGF-β1 receptor (TβRII) recruits type I TGF-β1 receptor (TβRI) and activates it by phosphorylating it. The activated TβRI then specifically phosphorylates Smad2 and Smad3, which then bind to Smad4 to form a complex leading to their translocation to the nucleus and regulation of transcription of profibrotic genes. Apart from Smad-mediated signal transduction, TGF-β1 can also signal through several noncanonical signaling cascades such as PI3K, p38, ERK, JNK, and Rho-like GTPase pathways. Most of the other pathways have been indicated to regulate or to interact with the TGF-β1 signaling pathways. The final result of these signaling pathways activation is triggering a profibrotic gene transcriptional regulation program contributing to tissue fibrosis caused by the activation of myofibroblasts and their increased synthesis of various myofibroblast-specific and profibrotic proteins such as α-SMA, COL1, COL3, FN, and tissue inhibitors of metalloproteinase (TIMP) [Adapted from ref. []].
